dimethylallyl-phosphate:FMNH2 prenyltransferase
KEGG reaction R11225

Equation:
Dimethylallyl phosphate + Reduced FMN <=> Prenylated FMNH2 + Orthophosphate

Compounds:
* Orthophosphate (C00009, H3PO4)
* Reduced FMN (C01847, C17H23N4O9P)
* Dimethylallyl phosphate (C21214, C5H11O4P)
* Prenylated FMNH2 (C21215, C22H31N4O9P)

Substrate-product pairs:
* Reduced FMN / Prenylated FMNH2 (RC03392)

Pathways:
* Riboflavin metabolism (map00740)
* Metabolic pathways (map01100)

Enzymes:
* flavin prenyltransferase (EC 2.5.1.129)

Orthologs:
* flavin prenyltransferase (ubiX, bsdB, K03186): budding yeast PAD1; E. coli ubiX

Cross-references:
* RHEA: 37746
